polyphyllin H
Type: natural product

Targets:
- CYP1A2 [CYP1A2] (inhibitor, competitive; pKi 5.5; human; PMID 39210686)
- CYP2D6 [CYP2D6] (inhibitor, competitive; pKi 5.2; human; PMID 39210686)
- CYP3A4 [CYP3A4] (inhibitor, non-competitive; pKi 5.6; human; PMID 39210686)